A compound

Properties:
  Formula: C6H16FN2OP
  Exact mass: 182.0984
  Mol weight: 182.18

Classification:
  Pesticides > Obsolete pesticides > Insecticides > Organophosphorus insecticides

This compound is Mipafox.
KEGG compound C19008

Cross-references:
  CAS: 371-86-8
  PubChem: 124489680
  ChEBI: 82142
